Organism: Homo sapiens
Source: KEGG-PC, pathway

Members (11):
AGPS, B2RWP8, B3KN25, ENPP2, ENPP6, LPCAT2, LPCAT4, PAFAH2, PLA2G2A, PLD1, PLPP3

Category: Ether lipid metabolism